# Methantheline
KEGG drug group DG00036

Class:
Neuropsychiatric agent
DG01491  Muscarinic cholinergic receptor antagonist

Members:
C07849  Methantheline
D00721  Methanthelinium bromide (INN)

Comment:
ATC code: A03AB07
